COASY (Homo sapiens): relations recorded in Recon X
These relations were computed from reaction records, so a cited paper may support only one of the underlying steps.

COASY catalyses a step that follows the step catalysed by ACAA2 [PMID 12654921, 20195903, 20490924]; ACADM [PMID 12654921, 20195903, 20490924]; ACADS [PMID 12654921]; ALDH1A3 [PMID 11579996, 11946484]; ALDH3A1 [PMID 11579996, 11946484]; ALDH3B1 [PMID 11579996, 11946484]; ALDH3B2 [PMID 11579996, 11946484]; AMT [PMID 175068, 2893372, 3886433, 4347313, 7248316, 15355973 and 1 more]; ASRGL1 [PMID 175068, 2893372, 3886433, 4347313, 7248316, 11984834 and 1 more]; CPS1 [PMID 175068, 2893372, 3886433, 4347313, 7248316, 10347186 and 2 more]; DLD [PMID 175068, 2893372, 3886433, 4347313, 7248316, 15355973 and 1 more]; ECHS1 [PMID 12654921, 20195903, 20490924]; ENPP1 [PMID 1121274, 1679347, 3194209, 6378901, 8241273, 12654921]; GCSH [PMID 175068, 2893372, 3886433, 4347313, 7248316, 15355973 and 1 more]; GLDC [PMID 175068, 2893372, 3886433, 4347313, 7248316, 15355973 and 1 more]; GLUD2 [PMID 175068, 2893372, 3368458, 3886433, 4347313, 7248316 and 2 more]; GLYCTK [PMID 220505, 5671058]; HADH [PMID 12654921, 20195903, 20490924]; HIBCH [PMID 175068, 2893372, 3886433, 3888072, 4347313, 7248316 and 1 more]; MAN1C1 [PMID 175068, 319948, 894284, 2893372, 3003502, 3886433 and 5 more]; PPCDC [PMID 11923312, 11994049, 14514684, 15581364]; SGPL1 [PMID 13163064, 15105273, 15659606].
COASY catalyses a step that precedes the step catalysed by AACS [PMID 7061490, 10843999, 11923312, 11994049, 12623130, 14514684 and 2 more]; ACAA2 [PMID 11923312, 12654921, 18371312, 20195903, 20490924]; ACADM [PMID 2565344, 3035565, 12654921, 20195903, 20490924]; ACADS [PMID 2565344, 3035565, 12654921]; ACAT2 [PMID 11923312, 15733928]; ACLY [PMID 1371749, 2295639, 11923312, 11994049, 14514684, 22102020 and 6 more]; ACOT12 [PMID 238571, 2901103, 10843999, 14086739]; ACOT6 [PMID 9153233, 10092594, 10578051, 10817395, 10944470, 11013297 and 4 more]; ACP2 [PMID 3741411, 6884990, 10884298, 12239217, 12543708, 15026425]; ACP3 [PMID 3741411, 6884990, 10884298, 12239217, 12543708, 15026425]; ACP5 [PMID 3741411, 6884990, 10884298, 12239217, 12543708, 15026425]; ACP6 [PMID 3741411, 6884990, 10884298, 12239217, 12543708, 15026425]; ACSBG2 [PMID 10954726, 11923312, 11994049, 12975357, 14514684, 16371355 and 2 more]; ACSL1 [PMID 1531127, 10548543, 11923312, 11994049, 14514684, 15292367 and 2 more]; ACSL3 [PMID 1531127, 10548543, 11889465, 11923312, 11994049, 12525535 and 6 more]; ACSL4 [PMID 11889465, 11923312, 11994049, 12525535, 14514684, 15292367 and 2 more]; ACSL5 [PMID 1531127, 10548543, 11923312, 11994049, 14514684, 17379924 and 1 more]; ACSS2 [PMID 10843999, 11923312, 11994049, 12623130, 14514684]; ALDH1A3 [PMID 6884990, 11579996, 11946484, 12810727]; ALDH3A1 [PMID 6884990, 11579996, 11923312, 11946484, 12810727]; ALDH3B1 [PMID 6884990, 11579996, 11923312, 11946484, 12810727]; ALDH3B2 [PMID 6884990, 11579996, 11923312, 11946484, 12810727]; ALPG [PMID 3741411, 6884990, 10884298, 12239217, 12543708, 15026425]; ALPI [PMID 3741411, 6884990, 10884298, 12239217, 12543708, 15026425]; ALPL [PMID 3741411, 6884990, 10884298, 12239217, 12543708, 15026425].
COASY catalyses a step that precedes the step catalysed by ALPP [PMID 3741411, 6884990, 10884298, 12239217, 12543708, 15026425]; BAAT [PMID 9153233, 10092594, 10578051, 10817395, 10884298, 10944470 and 6 more]; CHAT [PMID 10861222]; CPT1A [PMID 44, 3955080, 7551818, 7977144, 8214594, 8491807 and 30 more]; CPT1B [PMID 44, 3955080, 7551818, 7977144, 8214594, 8491807 and 30 more]; CPT1C [PMID 44, 3955080, 7551818, 7977144, 8214594, 8491807 and 29 more]; CPT2 [PMID 44, 1528846, 3955080, 7551818, 7977144, 8214594 and 30 more]; ECHS1 [PMID 12654921, 20195903, 20490924]; ENPP1 [PMID 1121274, 1679347, 3194209, 3741411, 6378901, 6884990 and 6 more]; FASN [PMID 11756679, 15507492]; GLUD2 [PMID 175068, 2893372, 3368458, 3886433, 4347313, 7248316 and 2 more]; GLYCTK [PMID 4561013, 12815048]; GPD2 [PMID 1924964, 2009071, 2884217, 7341659, 10843999]; HADH [PMID 12654921, 20195903, 20490924]; HIBCH [PMID 175068, 2893372, 3886433, 3888072, 4347313, 7248316 and 1 more]; IDH1 [PMID 1735445, 1988962, 2355017, 6361812, 7892212]; IDH2 [PMID 1735445, 1988962, 2355017, 6361812, 7892212]; LEFTY1 [PMID 438652, 6173037, 10749848, 10884298, 15026425]; NUDT12 [PMID 3741411, 6884990, 10884298, 12239217, 12543708, 15026425]; OTC [PMID 175068, 2893372, 3886433, 4347313, 6372096, 7248316 and 2 more]; PYCR1 [PMID 438652, 6173037, 10749848, 10884298, 15026425]; PYCR2 [PMID 438652, 6173037, 10749848, 10884298, 15026425]; PYCR3 [PMID 438652, 6173037, 10749848, 10884298, 15026425]; SGPL1 [PMID 13163064, 15105273, 15659606]; SLC25A16 [PMID 11158296, 11923312, 11994049, 14514684, 14598172, 17242360 and 1 more].
COASY catalyses a step that precedes the step catalysed by SLC27A2 [PMID 10198260, 10479480, 10749848, 11591435, 11923312, 11980911 and 8 more]; SLC27A3 [PMID 16357361, 16868315, 17495600, 17901542]; SLC27A4 [PMID 9, 2009, 10518211, 11923312, 12856180, 15653672 and 5 more]; SLC27A5 [PMID 10479480, 10749848, 11923312, 11980911, 11994049, 14514684 and 4 more]; SLC27A6 [PMID 16357361, 16868315, 17495600, 17901542].
COASY controls consumption of 3'-dephospho-CoA(2-) [PMID 11923312, 11994049, 14514684]; ammonium [PMID 175068, 2893372, 3886433, 4347313, 7248316, 15897806]; carbamoyl phosphate(2-) [PMID 175068, 2893372, 3886433, 4347313, 7248316, 15897806]; octanoyl-CoA(4-) [PMID 12654921]; pantetheine 4'-phosphate(2-); trans-oct-2-enoyl-CoA [PMID 12654921].
COASY controls production of 3'-dephospho-CoA(2-) [PMID 11923312, 11994049, 14514684]; ammonium [PMID 175068, 2893372, 3886433, 4347313, 7248316, 15897806]; carbamoyl phosphate(2-) [PMID 175068, 2893372, 3886433, 4347313, 7248316, 15897806]; coenzyme A(4-) [PMID 11923312, 11994049, 14514684]; octanoyl-CoA(4-) [PMID 12654921]; pantetheine 4'-phosphate(2-); trans-oct-2-enoyl-CoA [PMID 12654921].